CNN3
Type: protein
Organism: Homo sapiens
Identifier: Q15417
Protein name: Calponin-3

Curated causal relations that act on it:
- BTK (Tyrosine-protein kinase BTK) up-regulates the quantity of CNN3 by phosphorylation.
  Evidence (PMID 26046660; Homo sapiens): Co-expression of calponin-3 with various kinases in S2 Schneider cells promoted a phosphorylation of calponin-3 by Syk, but also by the Tec family kinase Btk.
- FYN (Tyrosine-protein kinase Fyn) down-regulates the activity of CNN3 by phosphorylation at Tyr261 (SQKGMSVyGLGRQVY).
  Evidence (PMID 15206927; Chlorocebus aethiops, COS-7 cell): We identify, for the first time, tyrosine-phosphorylated calponin h3 within COS 7 cells, before and after their transfection with the pSV vector containing cDNA encoding the cytoplasmic, Src-related, tyrosine kinase, Fyn. we have localized the tyrosines phosphorylated without actin to Tyr261 in calponin h3 and to Tyr261 and Tyr182 in calponin h1. Tyrosine phosphorylation of calponins inhibits their binding to F-actin